A biosynthetic gene cluster
Organism: Dolichospermum sp. LEGE 00240 (NCBI taxon 1828604)
Biosynthetic class: ribosomal, RiPP (RiPP type Cyanobactin; precursor peptide dolE1; precursor peptide dolE2)
Locus: JADEVZ010000003.1, positions 6770-17923. Evidence linking the locus to the compound: Heterologous expression [doi:10.1038/s41467-025-65184-2]; Correlation of genomic and metabolomic data [doi:10.1038/s41467-025-65184-2]; Enzymatic assays [doi:10.1038/s41467-025-65184-2]
Annotation: completeness complete, quality questionable.

References: doi:10.1038/s41467-025-65184-2

This cluster makes dolichospermamide A, dolichospermamide B, dolichospermamide C (MIBiG BGC0003209).

Compounds
- dolichospermamide A: C63H95N13O16, 1289.7020 Da; SMILES O=C([C@H](CO)NC([C@H]1N2CCC1)=O)N[C@@H](CC(C)C)C(N[C@@H](CCC(N)=O)C(N[C@@H](C(C)C)C(N[C@@H](C(C)C)C(N[C@H](C(N[C@H](C(NCC(NCC(N[C@H](C(N[C@H](C2=O)[C@@H](C)CC)=O)CC3=CC=C(O)C=C3)=O)=O)=O)CC4=CC=C(O)C=C4)=O)[C@@H](C)CC)=O)=O)=O)=O; structure evidence: MS/MS [doi:10.1038/s41467-025-65184-2]
- dolichospermamide B: C63H96N13O19P, 1369.6683 Da; SMILES O=C([C@H](CO)NC([C@H]1N2CCC1)=O)N[C@@H](CC(C)C)C(N[C@@H](CCC(N)=O)C(N[C@@H](C(C)C)C(N[C@@H](C(C)C)C(N[C@H](C(N[C@H](C(NCC(NCC(N[C@H](C(N[C@H](C2=O)[C@@H](C)CC)=O)CC3=CC=C(OP(O)(O)=O)C=C3)=O)=O)=O)CC4=CC=C(O)C=C4)=O)[C@@H](C)CC)=O)=O)=O)=O; structure evidence: MS/MS [doi:10.1038/s41467-025-65184-2]
- dolichospermamide C: C63H97N13O22P2, 1449.6346 Da; SMILES O=C([C@H](CO)NC([C@H]1N2CCC1)=O)N[C@@H](CC(C)C)C(N[C@@H](CCC(N)=O)C(N[C@@H](C(C)C)C(N[C@@H](C(C)C)C(N[C@H](C(N[C@H](C(NCC(NCC(N[C@H](C(N[C@H](C2=O)[C@@H](C)CC)=O)CC3=CC=C(OP(O)(O)=O)C=C3)=O)=O)=O)CC4=CC=C(OP(O)(O)=O)C=C4)=O)[C@@H](C)CC)=O)=O)=O)=O; structure evidence: MS/MS [doi:10.1038/s41467-025-65184-2]